Glycolysis in Yersinia pestis bv. Antiqua (strain Nepal516)

Class: Carbohydrate degradation

Sub-pathway: D-glyceraldehyde 3-phosphate and glycerone phosphate from D-glucose
Step 2 of 4: Glucose-6-phosphate isomerase, gene pgi (YPN_0023), UniProt Q1CNS4, EC 5.3.1.9
  alpha-D-glucose 6-phosphate = beta-D-fructose 6-phosphate [RHEA:11816]
  Location: Cytoplasm
  Evidence for the pathway: by sequence model
Step 3 of 4: ATP-dependent 6-phosphofructokinase, gene pfkA (YPN_3770), UniProt Q1CD33, EC 2.7.1.11
  beta-D-fructose 6-phosphate + ATP = beta-D-fructose 1,6-bisphosphate + ADP + H(+) [RHEA:16109]
  Cofactors: Mg(2+)
  Regulation: Allosterically activated by ADP and other diphosphonucleosides, and allosterically inhibited by phosphoenolpyruvate.
  Location: Cytoplasm
  Evidence for the pathway: by sequence model

Sub-pathway: D-glyceraldehyde 3-phosphate from glycerone phosphate
Step 1 of 1: Triosephosphate isomerase, gene tpiA (YPN_3763), UniProt Q1CD40, EC 5.3.1.1
  D-glyceraldehyde 3-phosphate = dihydroxyacetone phosphate [RHEA:18585]
  Location: Cytoplasm
  Evidence for the pathway: by sequence model

Sub-pathway: pyruvate from D-glyceraldehyde 3-phosphate
Step 2 of 5: Phosphoglycerate kinase, gene pgk (YPN_3120), UniProt Q1CEY3, EC 2.7.2.3
  (2R)-3-phosphoglycerate + ATP = (2R)-3-phospho-glyceroyl phosphate + ADP [RHEA:14801]
  Location: Cytoplasm
  Evidence for the pathway: by sequence model
Step 3 of 5: 2,3-bisphosphoglycerate-dependent phosphoglycerate mutase, gene gpmA (YPN_2867), UniProt Q1CFN6, EC 5.4.2.11
  (2R)-2-phosphoglycerate = (2R)-3-phosphoglycerate [RHEA:15901]
  Evidence for the pathway: by sequence model
Step 3 of 5: Probable phosphoglycerate mutase GpmB, gene gpmB (YPN_0326), UniProt Q1CMX2, EC 5.4.2.-
  (2R)-2-phosphoglycerate = (2R)-3-phosphoglycerate [RHEA:15901]
  Evidence for the pathway: by sequence model
Step 3 of 5: 2,3-bisphosphoglycerate-independent phosphoglycerate mutase, gene gpmI (YPN_3786), UniProt Q1CD17, EC 5.4.2.12
  (2R)-2-phosphoglycerate = (2R)-3-phosphoglycerate [RHEA:15901]
  Cofactors: Mn(2+)
  Evidence for the pathway: by sequence model
Step 4 of 5: Enolase, gene eno (YPN_0716), UniProt Q1CLT2, EC 4.2.1.11
  (2R)-2-phosphoglycerate = phosphoenolpyruvate + H2O [RHEA:10164]
  Cofactors: Mg(2+)
  Location: Cytoplasm. Secreted. Cell surface
  Evidence for the pathway: by sequence model
